CD31 signaling promotes the detachment at the uropod of extravasating neutrophils allowing their migration to sites of inflammation.
Source: Biofactoid, through Pathway Commons. Organism: Homo sapiens.
Pathway Commons derived these pairs by rule from the database's reactions. Any PMIDs belong to those reactions, and may not test the pair.

Binary relations derived from the pathway's reactions:
- PECAM1 controls phosphorylation of ITGAM.

Genes (2): ITGAM, PECAM1